Class: protein

Ligands:
1. sutidiazine (pIC50 7.8; plasmodium falciparum k1; SYBR Green assay; PMID 25823686)
2. sutidiazine (pIC50 8.1; plasmodium falciparum nf54; SYBR Green assay; PMID 25823686)

Target: Plasmodium falciparum V-type proton ATPase subunit D
Family: Transporters (Plasmodium spp.)